L-arginine degradation via AST pathway in Shewanella sp. (strain ANA-3)

Class: Amino-acid degradation

Sub-pathway: L-glutamate and succinate from L-arginine
Step 2 of 5: N-succinylarginine dihydrolase, gene astB (Shewana3_1728), UniProt A0KVZ2, EC 3.5.3.23
  N(2)-succinyl-L-arginine + 2 H2O + 2 H(+) = N(2)-succinyl-L-ornithine + 2 NH4(+) + CO2 [RHEA:19533]
  Evidence for the pathway: by sequence model
Step 4 of 5: N-succinylglutamate 5-semialdehyde dehydrogenase, gene astD (Shewana3_0612), UniProt A0KST2, EC 1.2.1.71
  N-succinyl-L-glutamate 5-semialdehyde + NAD(+) + H2O = N-succinyl-L-glutamate + NADH + 2 H(+) [RHEA:10812]
  Function: Catalyzes the NAD-dependent reduction of succinylglutamate semialdehyde into succinylglutamate.
  Evidence for the pathway: by sequence model
Step 5 of 5: Succinylglutamate desuccinylase, gene astE (Shewana3_2132), UniProt A0KX43, EC 3.5.1.96
  N-succinyl-L-glutamate + H2O = L-glutamate + succinate [RHEA:15169]
  Cofactors: Zn(2+)
  Evidence for the pathway: by sequence model
